Import of palmitoyl-CoA into the mitochondrial matrix
Signed pathway graph from Reactome. Organism: Homo sapiens.
Genes (3): CPT1B, CPT2, SLC25A20

CoA activates or gives rise to (+) Carnitine; Palmitoyl-CoA
CPT1B activates or gives rise to (+) L-Palmitoylcarnitine
CPT2 activates or gives rise to (+) Palmitoyl-CoA
Malonyl-CoA inhibits (-) L-Palmitoylcarnitine
SLC25A20 activates or gives rise to (+) Carnitine
Carnitine activates or gives rise to (+) L-Palmitoylcarnitine; Carnitine
L-Palmitoylcarnitine activates or gives rise to (+) Palmitoyl-CoA; L-Palmitoylcarnitine; Carnitine
Palmitoyl-CoA activates or gives rise to (+) L-Palmitoylcarnitine